The Nisin (Nisin) Family (TC 1.C.20)

Transporter Classification Database family. Class 1: Channels/Pores; subclass 1.C: Pore-Forming Toxins (Proteins and Peptides).

Many organisms synthesize proteins (or peptides) which are degraded to relatively small hydrophobic or amphipathic, bioactive peptides. These peptides exhibit antibiotic, fungicidal, virucidal, hemolytic and/or tumoricidal activities by interacting with membranes and forming transmembrane channels that allow the free flow of electrolytes, metabolites and water across the phospholipid bilayers. Most of these peptides appear to function in biological warfare. There are many designations given to these bioactive peptides. They include the magainins, cecropins, melittins, defensins, bacteriocidins, etc. The proteins in each family within this functional superfamily are homologous, but they exhibit little or no significant sequence similarity with members of the other families. Thus, each family may have evolved independently. However, certain common structural features observed between members of distinct families suggest that at least some of these families share a common ancestry.

The generalized transport reaction catalyzed by channel-forming amphipathic peptides is:

small solutes, electrolytes and water (in) small solutes, electrolytes and water (out).

Bacteriocins are bacterially produced peptide antibiotics with the ability to kill a limited range of bacteria, usually but not always those that are closely related to the producer bacterium. Many of them exhibit structural features typical of members of the eukaryotic channel-forming amphipathic peptides. That is, they are usually synthesized as small precursor proteins or peptides which are processed with proteolytic elimination of their N-terminal leader sequences, and the resultant mature peptides form one, two or more putative amphipathic transmembrane α-helical spanners (TMSs). For those with two TMSs, a characteristic hinge region that separates the two putative transmembrane segments is usually observed. A similar structural arrangement occurs in the two-TMS Cecropin A proteins (TC #1.C.17).

Many bacteriocins are encoded in operons that also encode an immunity protein and an ABC transport system (TC #3.A.1) with a protease domain at the N-terminus. The ABC systems export the bacteriocins while the protease domains cleave the N-terminal leader sequence. A few bacteriocins are exported by the type II general secretory pathway rather than by ABC-type export systems. In some cases, expression of the bacteriocin-encoding operon is induced by a bacteriocin-like peptide which acts in conjunction with a two component sensor kinase-response regulator to effect induction.

Peptide bacteriocins produced by lactic acid bacteria are categorized into two different classes according to their biochemical and genetic properties (Drider et al., 2006; Nes et al., 2007). Class I peptides are the lantibiotics, which are small, posttranslationally modified peptides that contain unusual amino acids such as lanthionine (1.C.20). Class II includes unmodified bacteriocins which are subdivided into three subclasses, namely, class IIa (pediocin-like bacteriocins), class IIb (two-peptide bacteriocins), and IIc (other [i.e., non-pediocin-like], one-peptide bacteriocins).

Class I lantibiotic bacteriocins are small membrane-active channel-forming peptides of less than 5 kDa. They contain the unusual amino acids lanthionine and β-methyl lanthionine, as well as dehydrated residues. One member of family 1.C.22 (TC #1.C.22.1.2) is the thiol-activated peptide, Lactococcin B, included in Class IIc by Klaenhammer (1993).

Many bacteriocins have been identified in addition to those tabulated in the TC system, but those listed are among the best characterized, with respect to evidence for channel formation in target bacterial membranes. Class III and IV bacteriocins (Klaenhammer, 1993) are large heat-labile proteins that function by mechanisms unrelated to those of the bacteriocins listed here.

Nisin apparently forms channels in bacterial membranes using Lipid II, the prenyl chain-linked donor of the peptidoglycan building block, both as a receptor and as an intrinsic component of the pore (Breukink et al., 2003). The length of the prenyl chain of Lipid II plays an important role in maintaining pore stability. The interaction with Lipid II is required for pore formation, and the pores are stable for seconds. They have a pore diameter of 2-2.5 nm (Wiedemann et al., 2004).

Lantibiotics may kill bacteria by multiple mechanisms. These polycyclic peptides, containing unusual amino acids, have binding specificity for bacterial cells, targeting the bacterial cell wall component lipid II to form pores and thereby lyse the cells. Several members of these lipid II&150;targeted lantibiotics are too short to be able to span the lipid bilayer and cannot form pores, but they maintain their antibacterial efficacy. Hasper et al. (2006) have described an alternative mechanism by which members of the lantibiotic family kill Gram-positive bacteria. This mechanism involves removing lipid II from the cell division site (or septum), thus blocking cell wall synthesis.